a short-chain (3R)-hydroxy fatty acyl-CoA = a short-chain (2E)-enoyl-CoA + H2O
Rhea reaction RHEA:78863

Left side:
- a short-chain (3R)-hydroxy fatty acyl-CoA [short-chain (R)-3-hydroxy fatty acyl-CoA(4−)]: CHEBI:138609; formula C24H35N7O18P3SR, charge -4; SMILES *[C@@H](O)CC(=O)SCCNC(=O)CCNC(=O)[C@H](O)C(C)(C)COP(=O)([O-])OP(=O)([O-])OC[C@H]1O[C@@H](n2cnc3c(N)ncnc32)[C@H](O)[C@@H]1OP(=O)([O-])[O-]
Right side:
- a short-chain (2E)-enoyl-CoA [short-chain 2,3-trans-enoyl CoA(4−)]: CHEBI:87488; formula C24H33N7O17P3SR, charge -4; SMILES */C=C/C(=O)SCCNC(=O)CCNC(=O)[C@H](O)C(C)(C)COP(=O)([O-])OP(=O)([O-])OC[C@H]1O[C@@H](n2cnc3c(N)ncnc32)[C@H](O)[C@@H]1OP(=O)([O-])[O-]
- H2O [water]: CHEBI:15377; formula H2O, charge 0; SMILES O
Reaction SMILES (left to right): *[C@@H](O)CC(=O)SCCNC(=O)CCNC(=O)[C@H](O)C(C)(C)COP(=O)([O-])OP(=O)([O-])OC[C@H]1O[C@@H](N2C=NC3=C2N=CN=C3N)[C@H](O)[C@@H]1OP(=O)([O-])[O-]>>*/C=C/C(=O)SCCNC(=O)CCNC(=O)[C@H](O)C(C)(C)COP(=O)([O-])OP(=O)([O-])OC[C@H]1O[C@@H](N2C=NC3=C2N=CN=C3N)[C@H](O)[C@@H]1OP(=O)([O-])[O-].[H]O[H]
Status: approved, chemically balanced.
Gene Ontology function: GO:0080023 (2E)-enoyl-CoA hydratase activity
Comment: Parent reaction
Specific form of: a (3R)-3-hydroxyacyl-CoA = a (2E)-enoyl-CoA + H2O (RHEA:26526)
